# Hopanoid
KEGG compound C06084

## Reactions
Squalene <=> Hopanoid (R02876)

## Comment
Generic compound in reaction hierarchy

## Cross-references
PubChem: 8350
ChEBI: 51963
